EC 5.4.99.57: baruol synthase

Reaction catalysed:
- (S)-2,3-epoxysqualene = baruol
Other names: BARS1
Comments:
- The enzyme from Arabidopsis thaliana also produces traces of 22 other triterpenoids.
Class: Isomerases (EC 5.-.-.-) > Intramolecular transferases (EC 5.4.-.-) > Transferring other groups (EC 5.4.99.-)
Rhea reactions: (S)-2,3-epoxysqualene = baruol (RHEA:31987)

Swiss-Prot proteins (1 in 1 organisms):
- Arabidopsis thaliana (Mouse-ear cress): BARS1 (O23390)
